PLPPR3: pathway-derived functional interactions
Reactome functional interaction network. Organism: Homo sapiens.

- PLPPR3 is acted on by [expression control] CEBPB, NFIC.